Reaction catalysed:
- L-asparagine + 2-oxoglutarate + O2 = (2S,3S)-3-hydroxyasparagine + succinate + CO2
Rhea reactions: L-asparagine + 2-oxoglutarate + O2 = (2S,3S)-3-hydroxyasparagine + succinate + CO2 (RHEA:25772)
Cofactors recorded on its proteins: Fe(2+) (1)
Pathways recorded on its proteins:
- Antibiotic biosynthesis; calcium-dependent antibiotic biosynthesis (1)

Swiss-Prot proteins (1 in 1 organisms):
- Streptomyces coelicolor (strain ATCC BAA-471 / A3(2) / M145): asnO (Q9Z4Z5)

This is EC 1.14.11.39, L-asparagine oxygenase.
Other names: L-asparagine 3-hydroxylase
Class: Oxidoreductases (EC 1.-.-.-) > Acting on paired donors, with incorporation or reduction of molecular oxygen. The oxygen incorporated need not be derived from O2 (EC 1.14.-.-) > With 2-oxoglutarate as one donor, and incorporation of one atom each of oxygen into both donors (EC 1.14.11.-)
Comments:
- The enzyme is only able to hydroxylate free L-asparagine.
- It is not active toward D-asparagine.
- The beta-hydroxylated asparagine produced is incorporated at position 9 of the calcium-dependent antibiotic (CDA), an 11-residue non-ribosomally synthesized acidic lipopeptide lactone.
- Formerly EC 1.14.11.n1.
